# hsa-miR-320a

Organism: Mus musculus
Source: miRTarBase
Content: experimentally tested microRNA to target interactions; genes are those of the organism named

Repressed targets with strong evidence (1):
- Polr3d (polymerase (RNA) III (DNA directed) polypeptide D): TaqMan miRNA assay, qRT-PCR (site TTCGCCCTCTCAACCCAGCTTTT); PMID 18852463
